Pathway figure: PI3K-AKT pathway and major upstream effectors in the signaling network
Paper: Phosphoinositides and intracellular calcium signaling: novel insights into phosphoinositides and calcium coupling as negative regulators of cellular signaling. Byung-Chul Oh. Exp Mol Med. 2023 Aug;55(8):1702-1712. PMC10474053, F3
Text mining of the figure suggests these Homo sapiens genes: PTEN, INPP4B, BAD, PDK1, GSK3B, RICTOR, TSC1, TSC2, RHEB

Caption: In the presence of insulin, the insulin receptor (IR) autophosphorylates its cytosolic tyrosine kinase, which then phosphorylates IRS proteins and creates binding sites that recruit p85 and the catalytic subunit of PI3K to the plasma membrane. PI3K phosphorylates PI(4,5)P2 to produce PI(3,4,5)P3, which recruits PDK1 and AKT to the plasma membrane, and at the plasma membrane, AKT is phosphorylated at T308 and S473 by PDK1/2 and mammalian target of rapamycin complex 2 (mTORC2), respectively. AKT signaling promotes glucose uptake and lipid, glycogen, and protein synthesis via the phosphorylation of the GTPase-activating AS160, GSK3β, and tuberous sclerosis complex (TSC1/2) complex. In contrast, AKT signaling inhibits apoptosis and gluconeogenesis via the phosphorylation of proapoptotic Bcl-2 protein (BAD) and forkhead box O family transcription factor (FOXOs). Alternatively, negative regulators of PI3K/AKT include PTEN, SHIP, inositol polyphosphate-4-phosphatase (INPP4B), phosphatase 2A (PP2A), and PH-domain leucine-rich-repeat protein phosphatase (PHLPP). The lipid phosphatase PTEN dephosphorylates the 3-phosphate of PI(3,4)P2 and PI(3,4,5)P3 to generate PI(4)P and PI(4,5)P2. SHIP2 dephosphorylates the 5-phosphate of PI(3,4,5)P3 to yield PI(3,4)P2, and INPP4B dephosphorylates the 4-phosphate of PI(3,4)P2 and PI(3,4,5)P3 to generate PI(3)P and PI(3,5)P2. Ultimately, a lipid phosphatase decreases the PI(3,4,5)P3 level and inhibits the membrane localization of PDK1 and AKT, inhibiting insulin signaling. Moreover, the protein phosphatases PP2A and PHLPP dephosphorylate and inhibit AKT activity. GLUT4, glucose transporter-4; RHEB, the small GTPase Ras homolog enriched in the brain; Raptor, regulatory associated protein of mTOR; Rictor, the rapamycin-insensitive companion of mTOR; 4EBthe P1, eukaryotic translation initiation factor 4E-binding protein 1; P70S6k, p70 ribosomal protein S6 kinase.
